Reactions and enzymes of one metabolic pathway
1. 5,10-methylenetetrahydromethanopterin + oxidized coenzyme F420 + H+ = 5,10-methenyltetrahydromethanopterin + reduced coenzyme F420
   enzyme: methylenetetrahydromethanopterin dehydrogenase (EC 1.5.98.1)
   note: natural substrates, generic, protein
   ids: KEGG R04456; MetaCyc 1.5.99.9-RXN; BRENDA BR1328
2. 5-amino-6-(D-ribitylamino)uracil + L-tyrosine + S-adenosyl-L-methionine = 5-amino-5-(4-hydroxybenzyl)-6-(D-ribitylimino)-5,6-dihydrouracil + 2-iminoacetate + L-methionine + 5'-deoxyadenosine
   enzyme: 5-amino-6-(D-ribitylamino)uracil-L-tyrosine 4-hydroxyphenyl transferase (EC 2.5.1.147)
   note: natural substrates
   ids: MetaCyc RXN-19229; BRENDA BR52490
3. 5-amino-5-(4-hydroxybenzyl)-6-(D-ribitylimino)-5,6-dihydrouracil + S-adenosyl-L-methionine = 7,8-didemethyl-8-hydroxy-5-deazariboflavin + NH3 + L-methionine + 5'-deoxyadenosine
   enzyme: 7,8-didemethyl-8-hydroxy-5-deazariboflavin synthase (EC 4.3.1.32)
   note: natural substrates
   ids: MetaCyc RXN-19230; BRENDA BR52491
4. phosphoenolpyruvate + GTP = enolpyruvoyl-2-diphospho-5'-guanosine + diphosphate
   enzyme: phosphoenolpyruvate guanylyltransferase (EC 2.7.7.105)
   note: natural substrates
   ids: MetaCyc RXN-8077; BRENDA BR53119
5. Coenzyme F420-0 + FMN <=> Dehydro coenzyme F420-0 + Reduced FMN
   enzyme: dehydro coenzyme F420 reductase (EC 1.3.8.17)
   note: natural substrates, generic, protein
   ids: MetaCyc RXN-20703; BRENDA BR53215
6. Enolpyruvoyl-2-diphospho-5'-guanosine + 7,8-Didemethyl-8-hydroxy-5-deazariboflavin <=> GMP + Dehydro coenzyme F420-0
   enzyme: 2-phospho-L-lactate transferase (EC 2.7.8.28)
   note: natural substrates, protein
   ids: MetaCyc RXN-8078; BRENDA BR53129
Gene names in square brackets are Swiss-Prot proteins with that EC number.

Pathway: factor 420 biosynthesis II (mycobacteria) (MetaCyc pathway; reactions matched in BKMS-react)